Glutathione metabolism; rn00720 Carbon fixation pathways in prokaryotes; rn01100 Metabolic pathways; rn01120 Microbial metabolism in diverse environments; rn01200 Carbon metabolism; rn01210 2-Oxocarboxylic acid metabolism; rn01230 Biosynthesis of amino acids in Acinetobacter baumannii ATCC 19606 = CIP 70.34 = JCM 6841
Subsystem of Curated model of A. baumannii ATCC 19606 (BioModels MODEL2406250008), a genome-scale metabolic model of Acinetobacter baumannii ATCC 19606 = CIP 70.34 = JCM 6841. It holds 1 reaction and 2 genes.

1. Isocitrate:NADP+ oxidoreductase (decarboxylating) (R00267), EC 1.1.1.42
   Isocitrate + NADP+ => NADPH + 2-Oxoglutarate + CO2 + H+  (cytoplasm)
   Genes: PROKKA_02091 or PROKKA_02093

Genes: PROKKA_02091, PROKKA_02093